Pathway figure: Serotonin and Melatonin Biosynthesis in Plants: Genome-Wide Identification of the Genes and Their Expression Reveal a Conserved Role in Stress and Development
Paper: Serotonin and Melatonin Biosynthesis in Plants: Genome-Wide Identification of the Genes and Their Expression Reveal a Conserved Role in Stress and Development. Bidisha Bhowal, et al. Int J Mol Sci. 2021 Oct;22(20):11034. PMC8538589, F10

Caption: Model summarizing the members of Ser and Mel biosynthetic pathway of rice, highlighting their regulation. The crosstalk between genes encoding enzymes for Ser and Mel biosynthesis (identified by genome-wide analysis) harboured in different sub-cellular compartments, have been illustrated under stress conditions, based on transcript profile validations. The miRNA-based regulation of specific gene family members has also been indicated. The black dotted arrows depict the stress-inducibility of specific transcripts regulating Ser and Mel biosynthesis under various stress conditions, as validated by qRT-PCR. Solid black lines depict regulation of transcripts with specific miRNAs. Coloured arrows depict the genes encoding the enzymes involved in the Ser and Mel biosynthesis.
